Curated chemical-gene interactions, Comparative Toxicogenomics Database
Organism: Danio rerio

The compound results in increased expression of mRNA:
- cyp1a (PMID 28186253)

Interactions in context:
- the compound binds to and results in increased activity of AHR1A protein (PMID 28186253)
- the compound binds to and results in increased activity of AHR1B protein (PMID 28186253)
- the compound binds to and results in increased activity of AHR2 protein (PMID 28186253)

Effects on cell and tissue processes:
- [the compound affects larval behavior] which affects chemosensory behavior (PMID 29094189)
- the compound affects larval behavior (PMID 29094189)
- [the compound affects larval behavior] which affects optomotor response (PMID 29094189)

Compound: 9-nitroanthracene (MeSH C035016)
